MNXR202890: ipecoside glucohydrolase

Reaction: D-glucose (MNXM1364061) + ipecoside aglycone (MNXM1379449) = ipecoside (MNXM57675) + H2O (WATER)
Mass and charge balanced.
Compounds:
- D-glucose (MNXM1364061; chebi:4167), C6H12O6, charge 0, SMILES OC[C@H]1OC(O)[C@H](O)[C@@H](O)[C@@H]1O
- ipecoside aglycone (MNXM1379449; chebi:195262), C21H25NO7, charge 0, SMILES C=C[C@H]1[C@H](O)OC=C(C(=O)OC)[C@H]1C[C@@H]1C2=C(C=C(O)C(O)=C2)CCN1C(C)=O
- ipecoside (MNXM57675; chebi:5952), C27H35NO12, charge 0, SMILES C=C[C@H]1[C@H](O[C@@H]2O[C@H](CO)[C@@H](O)[C@H](O)[C@H]2O)OC=C(C(=O)OC)[C@H]1C[C@@H]1C2=C(C=C(O)C(O)=C2)CCN1C(C)=O
- H2O (WATER; mnx:WATER), H2O, charge 0, SMILES [H]O[H]
EC numbers: 3.2.1.220 (ipecoside beta-D-glucosidase)

The same reaction in each source database:
- KEGG R13191 (ipecoside glucohydrolase): Ipecoside + H2O <=> Ipecoside aglycone + D-Glucose
- MetaCyc RXN-23837: ipecoside + H2O => ipecoside aglycon + D-glucopyranose
- Rhea 78743: ipecoside + H2O = ipecoside aglycone + D-glucose
